# meso-2,3-butanediol:NAD+ oxidoreductase [(S)-acetoin forming]
KEGG reaction R10504

## Equation
meso-2,3-Butanediol + NAD+ <=> (S)-Acetoin + NADH + H+

## Compounds
- NAD+ (C00003, C21H28N7O14P2)
- NADH (C00004, C21H29N7O14P2)
- H+ (C00080, H)
- (S)-Acetoin (C01769, C4H8O2)
- meso-2,3-Butanediol (C20657, C4H10O2)

## Substrate-product pairs
- NAD+ / NADH (RC00001)
- (S)-Acetoin / meso-2,3-Butanediol (RC00525)

## Pathways
- Butanoate metabolism (map00650)
- Biosynthesis of secondary metabolites (map01110)

## Enzymes
- (EC 1.1.1.-)

## Orthologs
- (R,R)-butanediol dehydrogenase / meso-butanediol dehydrogenase / diacetyl reductase (BDH, butB, K00004): budding yeast BDH1, BDH2

## Cross-references
- RHEA: 75422
